Orientin (cpd07003) in ModelSEED biochemistry

formula C21H18O11, charge -2, mass 447.0; SMILES O=c1cc(-c2ccc(O)c(O)c2)oc2c([C@@H]3O[C@H](CO)[C@@H](O)[C@H](O)[C@H]3O)c([O-])cc([O-])c12; InChIKey PLAPMLGJVGLZOV-VPRICQMDSA-L

Synonyms: 2-(3,4-dihydroxyphenyl)-5,7-dihydroxy-6-[(2S,3R,4R,5S,6R)-3,4,5-trihydroxy-6-(hydroxymethyl)oxan-2-yl]chromen-4-one; 6C-hexosyl luteolin; 8C-hexosyl luteolin; Luteolin 8-C-glucoside; homoorientin; isoorientin; luteolin 6-C-glucoside; luteolin 8-C-glucoside

KEGG C10114; MetaCyc CPD-15083, ISOORIENTIN

Formed in:
- Luteolin + Glucosylated-Glucose-Acceptors <=> H+ + Orientin + Non-Glucosylated-Glucose-Acceptors (rxn25359, EC 2.4.1.-)
- 1-(3,4-dihydroxyphenyl)-3-(3-C-glucosyl-2,4,6-trihydroxyphenyl)propane-1,3-dione <=> H2O + 2 H+ + Orientin (rxn40875, EC 4.2.1.M14)
- UDP-glucose + Luteolin => UDP + 2 H+ + Orientin (rxn45327)
Consumed in:
- S-Adenosyl-L-methionine + H+ + Orientin <=> S-Adenosyl-homocysteine + Isoscoparin (rxn19949, EC 2.1.1.78)
- Orientin + Rhamonsylated-Rhamonsyl-Acceptors <=> Isoorientin 2''-O-rhamnoside + Non-Rhamonsylated-Rhamnosyl-Acceptors (rxn25360, EC 2.4.1.-)
- dTDP-rhamnose + Orientin <=> H+ + dTDP + Isoorientin 2''-O-rhamnoside (rxn58501)
- UDP-glucose + Orientin <=> UDP + H+ + isoorientin 4'-O-beta;-D-glucoside (rxn59466)